Reduced, Reproductive Success leads to Decrease, Population growth rate
Key event relationship 675, AOP-Wiki
Upstream event: Reduced, Reproductive Success
Downstream event: Decrease, Population growth rate

Part of:
- Cyclooxygenase inhibition leading to reproductive dysfunction (AOP 63)
- Cyclooxygenase inhibition leading to reproductive dysfunction via inhibition of female spawning behavior (AOP 100)
- Cyclooxygenase inhibition leading to reproductive dysfunction via inhibition of pheromone release (AOP 101)
- Cyclooxygenase inhibition leading to reproductive dysfunction via interference with meiotic prophase I /metaphase I transition (AOP 102)
- Cyclooxygenase inhibition leading to reproductive dysfunction via interference with spindle assembly checkpoint (AOP 103)